afimoxifene
Cavia porcellus, Comparative Toxicogenomics Database, MeSH C016601

Interactions in context:
- afimoxifene inhibits the reaction [[Cycloheximide co-treated with Estradiol] results in increased expression of FOS mRNA] (PMID 1505453)
